# SoxR - Enterobacteriales

Organism: Enterobacteriales
Source: RegPrecise 3
Regulator type: Transcription factor
Regulation mode: activator (repressor)
Genomes: Salmonella typhimurium LT2 (2 genes); Klebsiella pneumoniae subsp. pneumoniae MGH 78578 (3 genes); Citrobacter koseri ATCC BAA-895 (2 genes); Enterobacter sp. 638 (3 genes); Escherichia coli str. K-12 substr. MG1655 (2 genes); Erwinia amylovora ATCC 49946 (2 genes)
Most common sites: ACCTCAAGTTAACTTGAGGA, TCCTCAAGTTAACTTGAGGT, ATCTCAAGTTAACTTGAGGT, ACCTCAAGTTAACTTTAGCT, TCCTCAAGTTTACTTGAGGT, ACCTCAAGTAAACTTGAGGA

Regulated gene orthologs, most conserved first:
- soxS (Transcriptional activator of superoxide response regulon, AraC family): 6 of 6 genomes (STM4265, KPN_04462, CKO_03828, Ent638_0266, b4062, EAM_0316)
- soxR (Redox-sensitive transcriptional activator, MerR family): 6 of 6 genomes (STM4266, KPN_04463, CKO_03827, Ent638_0267, b4063, EAM_0317)
- PF00903 (Glyoxalase/bleomycin resistance protein/dioxygenase): 2 of 6 genomes (KPN_01861, Ent638_2697)

Biological process: Superoxide stress response
Effector: Paraquat
Regulator family: MerR
